Pathway figure: Extrinsic and intrinsic effect of inflammatory-driven Notch activation on tumorigenesis
Paper: Inflammation and Notch signaling: a crosstalk with opposite effects on tumorigenesis. Chiara Fazio, et al. Cell Death Dis. 2016 Dec;7(12):e2515. PMC5260996, Figure 1
Automatic matches of the figure's words to Homo sapiens gene names (unchecked): NOTCH3, NOTCH4, NOTCH2, NOTCH1

Caption: Extrinsic and intrinsic effect of inflammatory-driven Notch activation on tumorigenesis. When Notch signaling is activated in macrophages, it can induce the production of specific inflammatory mediators which in turn stimulate epithelial cells: thus, although not occurring into the epithelial cell, the dysregulation of the Notch pathway can indirectly exert a control on tumor progression (extrinsic effect). Alternately, the inflammatory milieu can directly modulate the Notch signaling within the epithelial cells, regulating several molecular processes involved in tumorigenesis (intrinsic effect)
